Air Pollutants
Gallus gallus, Comparative Toxicogenomics Database, MeSH D000393

Interactions in context:
- [Air Pollutants results in increased abundance of Hydrogen Sulfide] which results in increased expression of CYBB mRNA (PMID 30005195)
- [Air Pollutants results in increased abundance of Hydrogen Sulfide] which results in increased expression of CYBB protein (PMID 30005195)
- [Air Pollutants results in increased abundance of Hydrogen Sulfide] which results in increased expression of DNAJC2 mRNA (PMID 30005195)
- [Air Pollutants results in increased abundance of Hydrogen Sulfide] which results in decreased expression of HK2 mRNA (PMID 30005195)
- [Air Pollutants results in increased abundance of Hydrogen Sulfide] which results in decreased expression of HK2 protein (PMID 30005195)
- [Air Pollutants results in increased abundance of Hydrogen Sulfide] which results in increased expression of HSPA2 mRNA (PMID 30005195)
- [Air Pollutants results in increased abundance of Hydrogen Sulfide] which results in increased expression of HSPB1 mRNA (PMID 30005195)
- [Air Pollutants results in increased abundance of Hydrogen Sulfide] which results in increased expression of HSPD1 mRNA (PMID 30005195)
- [Air Pollutants results in increased abundance of Hydrogen Sulfide] which results in decreased expression of IFNG mRNA (PMID 30005195)
- [Air Pollutants results in increased abundance of Hydrogen Sulfide] which results in decreased expression of IL10 mRNA (PMID 30005195)
- [Air Pollutants results in increased abundance of Hydrogen Sulfide] which results in increased expression of IL17A mRNA (PMID 30005195)
- [Air Pollutants results in increased abundance of Hydrogen Sulfide] which results in increased expression of IL1B mRNA (PMID 30005195)
- [Air Pollutants results in increased abundance of Hydrogen Sulfide] which results in decreased expression of IL2 mRNA (PMID 30005195)
- [Air Pollutants results in increased abundance of Hydrogen Sulfide] which results in decreased expression of IL4 mRNA (PMID 30005195)
- [Air Pollutants results in increased abundance of Hydrogen Sulfide] which results in increased expression of IL6 mRNA (PMID 30005195)
- [Air Pollutants results in increased abundance of Hydrogen Sulfide] which results in increased expression of IL8L2 mRNA (PMID 30005195)
- [Air Pollutants results in increased abundance of Hydrogen Sulfide] which results in increased expression of NFKB1 mRNA (PMID 30005195)
- [Air Pollutants results in increased abundance of Hydrogen Sulfide] which results in increased expression of NOS2 mRNA (PMID 30005195)
- [Air Pollutants results in increased abundance of Hydrogen Sulfide] which results in increased expression of NOS2 protein (PMID 30005195)
- [Air Pollutants results in increased abundance of Hydrogen Sulfide] which results in decreased expression of PDHX mRNA (PMID 30005195)
- [Air Pollutants results in increased abundance of Hydrogen Sulfide] which results in decreased expression of PDHX protein (PMID 30005195)
- [Air Pollutants results in increased abundance of Hydrogen Sulfide] which results in increased expression of PTGS2 mRNA (PMID 30005195)
- [Air Pollutants results in increased abundance of Hydrogen Sulfide] which results in increased expression of PTGS2 protein (PMID 30005195)
- [Air Pollutants results in increased abundance of Hydrogen Sulfide] which results in decreased expression of SDHB mRNA (PMID 30005195)
- [Air Pollutants results in increased abundance of Hydrogen Sulfide] which results in decreased expression of SDHB protein (PMID 30005195)
- [Air Pollutants results in increased abundance of Hydrogen Sulfide] which results in increased expression of TNF mRNA (PMID 30005195)
- [Air Pollutants results in increased abundance of Hydrogen Sulfide] which results in decreased expression of UCP3 mRNA (PMID 30005195)
- [Air Pollutants results in increased abundance of Hydrogen Sulfide] which results in decreased expression of UCP3 protein (PMID 30005195)

Effects on cell and tissue processes:
- [[Air Pollutants results in increased abundance of Particulate Matter] which co-treated with OVAL protein] results in increased eosinophil migration, in Nasal Mucosa (PMID 29679058)
- [Air Pollutants results in increased abundance of Hydrogen Sulfide] which results in increased inflammatory response, in Blood, Lymphocytes (PMID 30005195)
- [Air Pollutants results in increased abundance of Hydrogen Sulfide] which results in increased reactive oxygen species biosynthetic process, in Blood, Lymphocytes (PMID 30005195)
